LIN7B (lin-7 homolog B (C. elegans))
Signalling relations curated in SPIKE. Organism: Homo sapiens.

- Interacts with: KCNJ4 (IP) [PMID 11742811]; BAIAP2 (IP) [PMID 16713569]; ABCA1 (Y2H) [PMID 17145710]; HEATR6 [PMID 16192269]